SynGO synapse annotation of Habp4
Organism: Mus musculus
Type: Gene Ontology causal activity model
Rationale: The protein co-purifies with post-synaptic densities in a purification scheme starting from juvenile mouse hippocampus, and is identified by mass spectrometry. - The protein is listed in Sup.Table S12 tab "other fractions". 19/09/2018 Pim - Protein mentioned on row 2460 of Suppl.Table.12. Experimental description: "juvenile mouse hippocampus"
Gene products: Habp4

Annotated activities:
1. activity of Habp4 [cell fractionation, mass spectrometry: PMID 25211037]
   occurs in: synapse (part of hippocampal formation) [PMID 25211037]